EC 1.14.99.61: cyclooctat-9-en-7-ol 5-monooxygenase

Class: Oxidoreductases (EC 1.-.-.-) > Acting on paired donors, with incorporation or reduction of molecular oxygen. The oxygen incorporated need not be derived from O2 (EC 1.14.-.-) > Miscellaneous (EC 1.14.99.-)
Reaction catalysed:
- cyclooctat-9-en-7-ol + AH2 + O2 = cyclooctat-9-ene-5,7-diol + A + H2O
Rhea reactions: cyclooctat-9-en-7-ol + AH2 + O2 = cyclooctat-9-ene-5,7-diol + A + H2O (RHEA:56820)
Comments:
- Isolated from the bacterium Streptomyces melanosporofaciens M1614-43f2.
- Involved in the biosynthesis of cyclooctatin.
Cofactors recorded on its proteins: heme (1)

Swiss-Prot proteins (1 in 1 organisms):
- Streptomyces melanosporofaciens: cotB3 (C9K1X6)
